MNXR181115: alcohol dehydrogenase [NAD(P)+]

Reaction: NADH + decanal = (1S,2S,4R)-isodihydrocarveol + NAD(+)
Not balanced or not checked.
Compounds:
- NADH (MNXM10; chebi:57945), C21H27N7O14P2, charge -2, SMILES NC(=O)C1=CN([C@@H]2O[C@H](COP(=O)([O-])OP(=O)([O-])OC[C@H]3O[C@@H](N4C=NC5=C4N=CN=C5N)[C@H](O)[C@@H]3O)[C@@H](O)[C@H]2O)C=CC1
- decanal (MNXM7260; chebi:31457), C10H20O, charge 0, SMILES CCCCCCCCCC=O
- (1S,2S,4R)-isodihydrocarveol (MNXM4907; chebi:50233), C10H18O, charge 0, SMILES C=C(C)[C@@H]1CC[C@H](C)[C@@H](O)C1
- NAD(+) (MNXM8; chebi:57540), C21H26N7O14P2, charge -1, SMILES NC(=O)C1=CC=C[N+]([C@@H]2O[C@H](COP(=O)([O-])OP(=O)([O-])OC[C@H]3O[C@@H](N4C=NC5=C4N=CN=C5N)[C@H](O)[C@@H]3O)[C@@H](O)[C@H]2O)=C1
EC numbers: 1.1.1.71 (alcohol dehydrogenase [NAD(P)(+)])

The same reaction in each source database:
- ModelSEED rxn35779 (alcohol dehydrogenase [NAD(P)+]; ALCOHOL-DEHYDROGENASE-NADP+-RXN.c.metaexp.CPD-10029_CPD-8490_NAD_NADH; alcohol dehydrogenase [NAD(P)]; alcohol:NAD(P)+ oxidoreductase; aldehyde reductase (NADPH/NADH); retinal reductase): NAD + 3 H+ + (1S,2S,4R)-Iso-dihydrocarveol = NADH + Decanal
